Purine nucleoside salvage in Rattus norvegicus (Rat)

Class: Purine metabolism

Member: Purine nucleoside phosphorylase, gene Pnp, UniProt P85973, EC 2.4.2.1
  inosine + phosphate = alpha-D-ribose 1-phosphate + hypoxanthine [RHEA:27646]
  guanosine + phosphate = alpha-D-ribose 1-phosphate + guanine [RHEA:13233]
  2'-deoxyguanosine + phosphate = 2-deoxy-alpha-D-ribose 1-phosphate + guanine [RHEA:27738]
  2'-deoxyinosine + phosphate = 2-deoxy-alpha-D-ribose 1-phosphate + hypoxanthine [RHEA:27750]
  Location: Cytoplasm, cytosol
  Function: Catalyzes the phosphorolytic breakdown of the N-glycosidic bond in the beta-(deoxy)ribonucleoside molecules, with the formation of the corresponding free purine bases and pentose-1-phosphate (By similarity). Preferentially acts on 6-oxopurine nucleosides including inosine and guanosine (By similarity).
  Evidence for the pathway: by similarity
